Cit (MGI:MGI:105313)
GO-CAM causal activity model. Organism: Mus musculus.

Annotated activities:
- Cit acts causally upstream of or within negative regulation of neuron differentiation [sequence orthology: PMID 17488780]
- Cit acts causally upstream of or within cytokinesis (occurs in male germ cell; occurs in testis) [mutant phenotype: PMID 12432070]
- Cit acts causally upstream of or within metaphase/anaphase transition of mitotic cell cycle [mutant phenotype: PMID 12764032]
- Cit acts causally upstream of or within cytokinesis (occurs in CNS neuron (sensu Vertebrata); occurs in hippocampus) [mutant phenotype: PMID 11086988]
- Cit acts causally upstream of or within dendrite development (occurs in corpus callosum; occurs in pyramidal neuron) [mutant phenotype: PMID 12781320]
- Cit acts in negative regulation of axon extension (part of negative regulation of cell differentiation) [direct assay: PMID 17488780]
- Cit acts causally upstream of or within cytokinesis (occurs in CNS neuron (sensu Vertebrata); occurs in main olfactory bulb) [mutant phenotype: PMID 11086988]
- Cit acts causally upstream of or within spermatogenesis (occurs in testis) [mutant phenotype: PMID 12432070]
- Cit acts causally upstream of or within cytokinesis (occurs in CNS neuron (sensu Vertebrata); occurs in cerebellum) [mutant phenotype: PMID 11086988]
- Cit acts causally upstream of or within mitotic sister chromatid segregation [mutant phenotype: PMID 12764032]
- Cit acts causally upstream of or within dendrite development (occurs in pyramidal neuron; occurs in superior colliculus) [mutant phenotype: PMID 12781320]
- Cit acts causally upstream of or within negative regulation of dendrite morphogenesis [direct assay: PMID 12781320]
- Cit has protein binding; input Rac1 [physical interaction: PMID 8543060]
- Cit has protein binding [physical interaction: PMID 17143286]
- Cit has protein binding; input Rhoc [physical interaction: PMID 8543060]
- Cit has protein binding; input Ttc3 [physical interaction: PMID 17143286]
- Cit has protein binding; input Rhoa [physical interaction: PMID 8543060]
- Cit has protein binding; input Rhob [physical interaction: PMID 8543060]
- Cit has protein serine/threonine kinase activity [direct assay: PMID 9792683]
Other statements:
- Cit (located in actin cytoskeleton (part of keratinocyte)) [direct assay: PMID 9792683]
- Cit (located in cytoplasm) [direct assay: PMID 12781320]
- Cit (located in ruffle) [direct assay: PMID 12781320]
- Cit (located in vacuole) [direct assay: PMID 17488780]